SNX31 (Homo sapiens): relations recorded in Comparative Toxicogenomics Database

SNX31 is affected by Aflatoxin B2 alpha [PMID 30157460]; S-(1,2-dichlorovinyl)-L-cysteine [PMID 35811015]; aflatoxin B1 [PMID 27153756]; benzo[a]pyrene [PMID 27901495]; benzo[e]pyrene [PMID 30157460]; bisphenol A [PMID 31601247]; butanal [PMID 26079696]; cadmium atom [PMID 35301059]; fulvestrant [PMID 31601247]; methapyrilene [PMID 30157460]; silicon dioxide [PMID 23806026]; valproic acid [PMID 29154799].